Organism: Xylella fastidiosa (strain M12)

Sub-pathway: malonyl-CoA from acetyl-CoA
Step 1 of 1: Acetyl-coenzyme A carboxylase carboxyl transferase subunit alpha, gene accA (Xfasm12_0173), UniProt B0U1N1, EC 2.1.3.15
  N(6)-carboxybiotinyl-L-lysyl-[protein] + acetyl-CoA = N(6)-biotinyl-L-lysyl-[protein] + malonyl-CoA [RHEA:54728]
  Location: Cytoplasm
  Evidence for the pathway: by sequence model

Pathway: malonyl-CoA biosynthesis (lipid metabolism) in Xylella fastidiosa (strain M12).
